Pathway: L-histidine biosynthesis
Organism: Salmonella paratyphi B (strain ATCC BAA-1250 / SPB7)

Class: Amino-acid biosynthesis

Sub-pathway: L-histidine from 5-phospho-alpha-D-ribose 1-diphosphate
Step 4 of 9: 1-(5-phosphoribosyl)-5-[(5-phosphoribosylamino)methylideneamino] imidazole-4-carboxamide isomerase, gene hisA (SPAB_00957), UniProt A9N7S1, EC 5.3.1.16
  1-(5-phospho-beta-D-ribosyl)-5-[(5-phospho-beta-D-ribosylamino)methylideneamino]imidazole-4-carboxamide = 5-[(5-phospho-1-deoxy-D-ribulos-1-ylimino)methylamino]-1-(5-phospho-beta-D-ribosyl)imidazole-4-carboxamide [RHEA:15469]
  Location: Cytoplasm
  Evidence for the pathway: by sequence model
Step 5 of 9: Imidazole glycerol phosphate synthase subunit HisF, gene hisF (SPAB_00956), UniProt A9N7S0, EC 4.3.2.10
  5-[(5-phospho-1-deoxy-D-ribulos-1-ylimino)methylamino]-1-(5-phospho-beta-D-ribosyl)imidazole-4-carboxamide + L-glutamine = D-erythro-1-(imidazol-4-yl)glycerol 3-phosphate + 5-amino-1-(5-phospho-beta-D-ribosyl)imidazole-4-carboxamide + L-glutamate + H(+) [RHEA:24793]
  Location: Cytoplasm
  Evidence for the pathway: by sequence model
Step 7 of 9: Histidinol-phosphate aminotransferase, gene hisC (SPAB_00960), UniProt A9MSC2, EC 2.6.1.9
  L-histidinol phosphate + 2-oxoglutarate = 3-(imidazol-4-yl)-2-oxopropyl phosphate + L-glutamate [RHEA:23744]
  Cofactors: pyridoxal 5'-phosphate
  Evidence for the pathway: by sequence model
